Mycoplasma genitalium G37: enzymatic reactions outside pathways, EC 2.5

Source: MgenCyc

Reactions:
- ATP [c] + water [c] + L-Methionine [c] => S-Adenosyl-L-methionine [c] + phosphate [c] + diphosphate [c] (EC 2.5.1.6; MetK)
   enzyme: methionine adenosyltransferase, encoded by S-adenosylmethionine synthetase (MG_047); located in c
